Pathway figure: Mechanosensitive channel of large conductance enhances the mechanical stretching-induced upregulation of glycolysis and oxidative metabolism in Schwann cells
Paper: Mechanosensitive channel of large conductance enhances the mechanical stretching-induced upregulation of glycolysis and oxidative metabolism in Schwann cells. Fangzhen Shan, et al. Cell Commun Signal. 2024;22(NA). PMC10835878, F10
Text mining of the figure suggests these Homo sapiens genes: MTOR, HK2, LDHA, TFAM

Caption: MscL-G22S activation by mechanical stretching promotes Ca2+ influx and increased energy metabolism in cultured Schwann cells through the PI3K/AKT/mTOR pathway and its downstream HIF-1α/c-Myc signaling (by Figdraw)
